# Zur regulon

Organism: Rhizobium leguminosarum bv. viciae 3841
Source: RegPrecise 3
Regulator type: Transcription factor
Regulation mode: repressor
Size: 10 genes in 5 operons
Method: comparative genomics reconstruction; positions are relative to the first gene's start codon

Regulated operons:
- yciC-PF00400. Site: GCGATGTGATCTTATAACATTAT at -124 (score 5.3). Genes: yciC (RL4148): Putative zinc chaperone, COG0523 family; PF00400 (RL4149): Conserved hypothetical protein.
- znuC-znuB-znuA. Site: TAACCGTAATGTTATTACATTGT at -158 (score 5.4). Genes: znuC (RL1047): Zinc ABC transporter, ATP-binding protein ZnuC; znuB (RL1048): Zinc ABC transporter, inner membrane permease protein ZnuB; znuA (RL1049): Zinc ABC transporter, periplasmic-binding protein ZnuA.
- znuA2. Site: TTGATGTAATAACATAACAATTG at -89 (score 5.7). Genes: znuA2 (RL3178): Zinc ABC transporter, periplasmic-binding protein ZnuA.
- yciC2. Site: CAAATGTAATGATATAACATAAA at -44 (score 6.2). Genes: yciC2 (RL3179): Putative Putative zinc chaperone, COG0523 family.
- znuC2-znuB2-zur. Site: CAATTGTTATGTTATTACATCAA at -81 (score 5.8). Genes: znuC2 (RL3177): Zinc ABC transporter, ATP-binding protein ZnuC; znuB2 (RL3176): Zinc ABC transporter, inner membrane permease protein ZnuB; zur (RL3175): Zinc uptake regulation protein Zur.

Biological process: Zinc homeostasis
Effector: Zinc ion, (Zn2+)
Regulator family: FUR
Regulator locus tag: RL3175
Regulog: Zur - Rhizobiales
